Reaction: L-arginyl-[protein] (MNXM1090164) + NADP(+) (MNXM5) = N(omega)-(2'-phospho-ADP-D-ribosyl)-L-arginyl-[protein] (MNXM1090811) + nicotinamide (MNXM216)
Not balanced or not checked.

The same reaction in each source database:
- Rhea: L-arginyl-[protein] + NADP(+) = N(omega)-(2'-phospho-ADP-D-ribosyl)-L-arginyl-[protein] + nicotinamide + H(+)

Names: NAD(+)--protein-arginine ADP-ribosyltransferase
EC numbers: 2.4.2.31 (NAD(+)--protein-arginine ADP-ribosyltransferase)
Source identifiers: Rhea 54884
MetaNetX MNXR170382
